UDP-N-acetyl-alpha-D-glucosamine biosynthesis in Bartonella bacilliformis (strain ATCC 35685 / KC583 / Herrer 020/F12,63)

Class: Nucleotide-sugar biosynthesis

Sub-pathway: N-acetyl-alpha-D-glucosamine 1-phosphate from alpha-D-glucosamine 6-phosphate (route II)
Step 2 of 2: Bifunctional protein GlmU, gene glmU (BARBAKC583_0754), UniProt A1USU8, EC 2.7.7.23, 2.3.1.157
  alpha-D-glucosamine 1-phosphate + acetyl-CoA = N-acetyl-alpha-D-glucosamine 1-phosphate + CoA + H(+) [RHEA:13725]
  N-acetyl-alpha-D-glucosamine 1-phosphate + UTP + H(+) = UDP-N-acetyl-alpha-D-glucosamine + diphosphate [RHEA:13509]
  Cofactors: Mg(2+)
  Location: Cytoplasm
  Evidence for the pathway: by sequence model

Sub-pathway: UDP-N-acetyl-alpha-D-glucosamine from N-acetyl-alpha-D-glucosamine 1-phosphate
Step 1 of 1: Bifunctional protein GlmU, gene glmU (BARBAKC583_0754), UniProt A1USU8, EC 2.7.7.23, 2.3.1.157
  alpha-D-glucosamine 1-phosphate + acetyl-CoA = N-acetyl-alpha-D-glucosamine 1-phosphate + CoA + H(+) [RHEA:13725]
  N-acetyl-alpha-D-glucosamine 1-phosphate + UTP + H(+) = UDP-N-acetyl-alpha-D-glucosamine + diphosphate [RHEA:13509]
  Cofactors: Mg(2+)
  Location: Cytoplasm
  Evidence for the pathway: by sequence model
